Pathway: iron-sulfur cluster biosynthesis
Organism: Escherichia coli O1:K1 / APEC

Class: Cofactor biosynthesis

Member: Cysteine desulfuration protein SufE, gene sufE (Ecok1_15630), UniProt A1ABL7
  Location: Cytoplasm
  Function: Participates in cysteine desulfuration mediated by SufS. Cysteine desulfuration mobilizes sulfur from L-cysteine to yield L-alanine and constitutes an essential step in sulfur metabolism for biosynthesis of a variety of sulfur-containing biomolecules. Functions as a sulfur acceptor for SufS, by mediating the direct transfer of the sulfur atom from the S-sulfanylcysteine of SufS, an intermediate product of cysteine desulfuration process.
  Evidence for the pathway: by sequence model
Member: Cysteine desulfurase, gene sufS (Ecok1_15640), UniProt A1ABL8, EC 2.8.1.7, 4.4.1.16
  (sulfur carrier)-H + L-cysteine = (sulfur carrier)-SH + L-alanine [RHEA:43892]
  L-selenocysteine + AH2 = hydrogenselenide + L-alanine + A + H(+) [RHEA:11632]
  Cofactors: pyridoxal 5'-phosphate
  Location: Cytoplasm
  Function: Cysteine desulfurases mobilize the sulfur from L-cysteine to yield L-alanine, an essential step in sulfur metabolism for biosynthesis of a variety of sulfur-containing biomolecules. Component of the suf operon, which is activated and required under specific conditions such as oxidative stress and iron limitation. Acts as a potent selenocysteine lyase in vitro, that mobilizes selenium from L-selenocysteine. Selenocysteine lyase activity is however unsure in vivo.
  Evidence for the pathway: by sequence model
